Pathway figure: Proposed unknown sucrose signaling pathway
Paper: Pronounced Phenotypic Changes in Transgenic Tobacco Plants Overexpressing Sucrose Synthase May Reveal a Novel Sugar Signaling Pathway. Quynh Anh Nguyen, et al. Front Plant Sci. 2015;6:1216. PMC4707253, F5

Caption: Proposed unknown sucrose signaling pathway. The abundant presence of SuSy protein in whole organs of the transgenic plants leads to unbalanced sucrose status, particularly in non-photosynthetic cells, may be the cause of an unknown sucrose signaling pathway that targeted to the nuclei of photosynthetic cells. Consequently, the nucleus increases photosynthetic efficiency in chloroplasts through an unknown mechanism and photosynthetic sucrose synthesis is upregulated so the plant can cope with sucrose demand in non-photosynthetic cells. Sucrose becomes abundant, which induces increased expression of the WUSCHELL (WUS) and CycD3 genes that regulated shoot apical meristem (SAM) development. The increased development of SAM consists of an increase in the numbers of stem-cells, leading to faster vegetative growth and changes in developmental stages. This proposed pathway fits the pronounced phenotypic and morphological changes that occurred in the transgenic tobacco plants.
